Chmp4b: innate immunity interactions
Curated in InnateDB. Organism: Mus musculus.

Stat4 interacts with Chmp4b (transcriptional regulation; Chmp4b dna). chromatin immunoprecipitation array, CD4-positive helper T cell, PMID 19710469